MNXR153893: 2-methylpropionyl-CoA acyl-carrier-protein transferase

Reaction: Isobutyryl-ACP + CoA = 2-methylpropanoyl-CoA + acyl carrier protein
Not balanced or not checked.

The same reaction in each source database:
- BiGG 2MPCAC (2-methylpropionyl-CoA acyl-carrier-protein transferase): Coenzyme A + Isobutyryl-ACP = Acyl carrier protein + Isobutyryl-CoA
